Organism: Homo sapiens

Ligands in cell-cell communication lists:
SELL (L-selectin): listed by Baccin 2019 (via LIANA); most lists have ligand and receptor the other way round

Receptor: PODXL2
Protein name: Podocalyxin-like protein 2